Tnmd (MGI:MGI:1929885)
GO-CAM causal activity model. Organism: Mus musculus.

Annotated activities:
- Tnmd acts causally upstream of or within negative regulation of angiogenesis [PMID 12714610]
- Tnmd acts causally upstream of or within endothelial cell morphogenesis [PMID 12714610]
- Tnmd acts causally upstream of or within negative regulation of endothelial cell proliferation [PMID 12714610]